Supplementation with arginine can improve endurance exercise performance, enhance SDH enzyme activity, and upregulate MyHC I/IIA mRNA or protein expression in GAS or QUA, suggesting that arginine induces conversion from fast- to slow-twitch fibers
Arginine Regulates Skeletal Muscle Fiber Type Formation via mTOR Signaling Pathway. Min Zhou, et al. Int J Mol Sci. 2024 Jun;25(11). PMC11173221, F7

Supplementation with arginine can improve endurance exercise performance, enhance SDH enzyme activity, and upregulate MyHC I/IIA mRNA or protein expression in GAS or QUA, suggesting that arginine induces conversion from fast- to slow-twitch fibers. In addition, arginine promotes mitochondrial biogenesis and activates the Akt/mTOR signaling pathway involved in muscle function and muscle fiber remodeling

Candidate Homo sapiens genes, from OCR of the figure and alias matching: ARHGEF12, SARDH, SDHB, SORD, SDS, MTOR
